MNXR168216: 16S rRNA (cytosine(967)-C(5))-methyltransferase

Reaction: 5-methylcytidine(967) in 16S rRNA + S-adenosyl-L-homocysteine = cytidine(967) in 16S rRNA + S-adenosyl-L-methionine
Not balanced or not checked.
Compounds:
- 5-methylcytidine(967) in 16S rRNA (MNXM1089980; rheaG:10219)
- S-adenosyl-L-homocysteine (MNXM1102167; chebi:57856), C14H20N6O5S, charge 0, SMILES NC1=NC=NC2=C1N=CN2[C@@H]1O[C@H](CSCC[C@H]([NH3+])C(=O)[O-])[C@@H](O)[C@H]1O
- cytidine(967) in 16S rRNA (MNXM1089981; rheaG:10220)
- S-adenosyl-L-methionine (MNXM1363767; chebi:59789), C15H23N6O5S, charge 1, SMILES C[S+](CC[C@H]([NH3+])C(=O)[O-])C[C@H]1O[C@@H](N2C=NC3=C2N=CN=C3N)[C@H](O)[C@@H]1O
EC numbers: 2.1.1.176 (16S rRNA (cytosine(967)-C(5))-methyltransferase)

The same reaction in each source database:
- Rhea 42748: cytidine(967) in 16S rRNA + S-adenosyl-L-methionine = 5-methylcytidine(967) in 16S rRNA + S-adenosyl-L-homocysteine + H(+)
